# H/ACA ribonucleoprotein complex subunit 1
KEGG ortholog K11128
Symbol: GAR1, NOLA1

Pathways
* Ribosome biogenesis in eukaryotes (map03008)

Functional classification
* KEGG Orthology (KO) > Brite Hierarchies > Protein families: genetic information processing > Ribosome biogenesis
* KEGG Orthology (KO) > Brite Hierarchies > Protein families: genetic information processing > DNA replication proteins
* Ribosome biogenesis > Eukaryotic type > Sno RNPs > Box H/ACA snoRNPs
* DNA replication proteins > Eukaryotic type > DNA Replication Termination Factors > Telomerase complex (animals) > Dyskerin complex

Genes in model organisms
* Homo sapiens (human): GAR1
* Mus musculus (house mouse): Gar1
* Drosophila melanogaster (fruit fly): Gar1
* Caenorhabditis elegans (nematode): garr-1
* Saccharomyces cerevisiae (budding yeast): GAR1
* Arabidopsis thaliana (thale cress): AT3G03920, AT5G18180
* Rattus norvegicus (rat): Gar1
* Danio rerio (zebrafish): gar1
* Schizosaccharomyces pombe (fission yeast): gar1
* Oryza sativa japonica (Japanese rice): 4350782

References
* Bagni C and Lapeyre B. Gar1p binds to the small nucleolar RNAs snR10 and snR30 in vitro through a nontypical RNA binding element. J Biol Chem 273:10868-73 (1998) PMID:9556561
* Wang C and Meier UT. Architecture and assembly of mammalian H/ACA small nucleolar and telomerase ribonucleoproteins. EMBO J 23:1857-67 (2004) doi:10.1038/sj.emboj.7600181
